Relations of Homo sapiens EPS8 in PhosphoSitePlus, through Pathway Commons

EPS8 has its phosphorylation controlled by SRC [PMID 10395945, 16946300, 17016520, 18083107, 18180459, 19534553 and 17 more].
EPS8 has its state changed by SRC [PMID 1652056, 7982920, 8052307, 9029085, 9307042, 9593664 and 52 more].